Reaction: H2O + D-(-)-alpha-Aminophenylacetic acid 4-nitroanilide <-> 4-Nitroaniline + 2-Amino-2-phenylacetate (SABIO-RK)

Escherichia coli: penicillin amidase (EC 3.5.1.11).
  - H2O + D-(-)-alpha-Aminophenylacetic acid 4-nitroanilide => 4-Nitroaniline + 2-Amino-2-phenylacetate; rate law Michaelis-Menten; pH 7.5, 25 °C; Km(D-(-)-alpha-Aminophenylacetic acid 4-nitroanilide) 0.0032 M, kcat 0.54 s^-1, kcat/Km(D-(-)-alpha-Aminophenylacetic acid 4-nitroanilide) 157 M^-1 s^-1